2,3-cis-flavanols biosynthesis (MetaCyc pathway; reactions matched in BKMS-react)

1. cyanidin + NADPH = (-)-epicatechin + NADP+
   enzyme: leucoanthocyanidin reductase (EC 1.17.1.3); anthocyanidin reductase [(2S)-flavan-3-ol-forming] (EC 1.3.1.112); anthocyanidin reductase [(2R,3R)-flavan-3-ol-forming] (EC 1.3.1.77) [Arabidopsis thaliana BAN]
   note: anthocyanidin reductase   BANYULS; natural substrates
   ids: KEGG R06542; MetaCyc RXN-17718,RXN-17719,RXN-9725; BRENDA BS372787_WOP,BS372787,BS372788
2. delphinidin + 2 NADPH + H+ = (-)-epigallocatechin + 2 NADP+
   enzyme: anthocyanidin reductase [(2S)-flavan-3-ol-forming] (EC 1.3.1.112); anthocyanidin reductase [(2R,3R)-flavan-3-ol-forming] (EC 1.3.1.77) [Arabidopsis thaliana BAN]
   note: anthocyanidin reductase   BANYULS; natural substrates
   ids: KEGG R06543; MetaCyc RXN-9723; BRENDA BS373031,BS426281_WOP
3. pelargonidin + 2 NADPH + H+ = (-)-epiafzelechin + 2 NADP+
   enzyme: anthocyanidin reductase [(2S)-flavan-3-ol-forming] (EC 1.3.1.112); anthocyanidin reductase [(2R,3R)-flavan-3-ol-forming] (EC 1.3.1.77) [Arabidopsis thaliana BAN]
   note: anthocyanidin reductase   BANYULS; natural substrates
   ids: KEGG R06541; MetaCyc RXN-9724; BRENDA BS374279
Gene names in square brackets are Swiss-Prot proteins with that EC number.